Snora64 (MGI:MGI:2148175)
GO-CAM causal activity model. Organism: Mus musculus.

Annotated activities:
- Snora64 has no recorded biological process [no data found: GO_REF:0000015]
- Snora64 has no recorded molecular function [no data found: GO_REF:0000015]
Other statements:
- Snora64 (part of sno(s)RNA-containing ribonucleoprotein complex) [sequence alignment: PMID 11387227]